Reaction: UDP-glucose:flavanone 7-O-beta-D-glucosyltransferase
KEGG reaction R08021

## Equation
UDP-glucose + Hesperetin <=> UDP + Hesperetin 7-O-glucoside

## Compounds
  UDP (C00015, C9H14N2O12P2)
  UDP-glucose (C00029, C15H24N2O17P2)
  Hesperetin (C01709, C16H14O6)
  Hesperetin 7-O-glucoside (C16422, C22H24O11)

## Substrate-product pairs
  UDP / UDP-glucose (RC00005)
  Hesperetin / Hesperetin 7-O-glucoside (RC00171)

## Pathways
  Flavonoid biosynthesis (map00941)

## Enzymes
  flavanone 7-O-beta-glucosyltransferase (EC 2.4.1.185)

## Cross-references
  RHEA: 65247
